5'-Deoxy-5-fluorocytidine (cpd16439) in ModelSEED biochemistry

formula C9H12FN3O4, charge 0, mass 245.0; SMILES C[C@H]1O[C@@H](n2cc(F)c(N)nc2=O)[C@H](O)[C@@H]1O; InChIKey YSNABXSEHNLERR-ZIYNGMLESA-N

KEGG C16635

Formed in:
- Capecitabine => 5'-Deoxy-5-fluorocytidine (rxn11748, EC 3.1.1.1)
- H2O + Capecitabine => CO2 + 5'-Deoxy-5-fluorocytidine + 1-Pentanol (rxn12023, EC 3.1.1.1)
Consumed in:
- H2O + H+ + 5'-Deoxy-5-fluorocytidine => NH3 + Doxifluridine (rxn11749, EC 3.5.4.5)